Drug: Piperidolate (INN)
KEGG drug D08382

## Properties
- Formula: C21H25NO2
- Exact mass: 323.1885
- Mol weight: 323.4287

## Efficacy
- Antispasmodic, Muscarinic acetylcholine receptor antagonist

## Pathways of the targets
- Calcium signaling pathway (hsa04020)
- cAMP signaling pathway (hsa04024)
- Neuroactive ligand-receptor interaction (hsa04080)
- Cholinergic synapse (hsa04725)
- Salivary secretion (hsa04970)
- Gastric acid secretion (hsa04971)
- Pancreatic secretion (hsa04972)

## Interactions
- Drug interaction

## Class
- Neuropsychiatric agent
- DG01491  Muscarinic cholinergic receptor antagonist
- Gastrointestinal agent
- DG01975  Agents for peptic ulcer

## Classification
- Anatomical Therapeutic Chemical (ATC) classification > A ALIMENTARY TRACT AND METABOLISM > A03 DRUGS FOR FUNCTIONAL GASTROINTESTINAL DISORDERS > A03A DRUGS FOR FUNCTIONAL GASTROINTESTINAL DISORDERS > A03AA Synthetic anticholinergics, esters with tertiary amino group > A03AA30 Piperidolate
- Drug groups > Neuropsychiatric agent > DG01491  Muscarinic cholinergic receptor antagonist > DG00034  Piperidolate
- Drug groups > Gastrointestinal agent > DG01975  Agents for peptic ulcer > DG00034  Piperidolate
- Target-based classification of drugs > G Protein-coupled receptors > Rhodopsin family > Acetylcholine (muscarinic) > CHRM

## Comment
- ATC code: A03AA30
- Chemical structure group: DG00034
- Product (DG00034): D01165<JP>

## Cross-references
- CAS: 82-98-4
- PubChem: 96025068
- LigandBox: D08382
- NIKKAJI: J4.624H
